MNXR178831: TRANS-RXNAVI-26524.ce.brachyexp.ALPHA-MALTOSE_ALPHA-MALTOSE

Reaction: PMF [side 1] + alpha-maltose [side 1] = PMF [side 2] + alpha-maltose [side 2]
Mass and charge balanced. Transport between compartments.
Compounds:
- PMF (MNXM01; mnx:PMF), H, charge 1, SMILES [H+]
- alpha-maltose (MNXM1106002; chebi:18167), C12H22O11, charge 0, SMILES OC[C@H]1O[C@H](O[C@H]2[C@H](O)[C@@H](O)[C@@H](O)O[C@@H]2CO)[C@H](O)[C@@H](O)[C@@H]1O

The same reaction in each source database:
- ModelSEED rxn29542 (TRANS-RXNAVI-26524.ce.brachyexp.ALPHA-MALTOSE_ALPHA-MALTOSE): H+ [outside] + alpha-Maltose [outside] = H+ [inside] + alpha-Maltose [inside]
